# DAPK1
Organism: Homo sapiens
Modification: phosphorylation
Protein name: Death-associated protein kinase 1

Substrates and sites (the sources may list a subunit or partner of the modifying enzyme):
- APP: Thr743 [REACH, SIGNOR; PMID 27094130]
- BECN1: Thr119 [KEA, PhosphoSite, REACH, SIGNOR, Sparser, dbPTM, phosphoELM; PMID 19180116, 19395874, 26950124, 29717115, 30397185, 30906218, 31116076, 33809036, 34204202]
- CAMKK2: Ser511 [HPRD, KEA, PhosphoSite, SIGNOR, phosphoELM; PMID 15209507, 18691976]
- DAPK1: Ser289 [PhosphoSite]; Ser308 [HPRD, KEA, PhosphoSite, SIGNOR, phosphoELM; PMID 11579085, 15729359]
- DAPK3: Ser309 [dbPTM; PMID 15367680]; Ser311 [dbPTM; PMID 15367680, 15611134]; Ser312 [dbPTM; PMID 15367680]; Ser318 [dbPTM; PMID 15367680]; Ser326 [dbPTM; PMID 15367680]
- GRIN2B: Ser1303 [PhosphoSite, REACH, RLIMS-P, SIGNOR, Sparser; PMID 20141836, 22492045, 23085545, 23144645, 23880846, 25995053, 27447806, 28211672, 28614711, 28731405, 31978252, 32189130, 33692666, 34704002]
- HSF1: Ser230 [PhosphoSite]
- MCM3: Ser160 [KEA, PhosphoSite, SIGNOR, phosphoELM; PMID 18283219]; Ser205 [HPRD, PhosphoSite, phosphoELM]
- MYL12A: Thr18 [SIGNOR; PMID 11485996]; Ser19 [SIGNOR; PMID 11485996]
- MYL12B: Thr19 [KEA; PMID 14600263]; Ser20 [HPRD, PhosphoSite]
- MYL9: Ser20 [PhosphoSite]
- PELI1: Ser39 [PhosphoSite, REACH, SIGNOR, Sparser; PMID 33052227]
- PIN1: Ser71 [PhosphoSite, REACH, RLIMS-P, SIGNOR, Sparser, dbPTM; PMID 21497122, 21852138, 23633483, 24853415, 26387736, 27618008, 29665256, 30442923, 32195254, 32258027, 32358852, 32448390, 32984322, 33979671, 35002518]
- RIGI: Ser8 [PhosphoSite, REACH, SIGNOR; PMID 30985869]; Ser654 [PhosphoSite]; Thr667 [PhosphoSite, REACH, SIGNOR, Sparser; PMID 33462384, 28132841]; Thr671 [PhosphoSite]; Thr674 [PhosphoSite]; Ser764 [PhosphoSite]; Thr770 [PhosphoSite]
- RPL13A: Ser77 [PhosphoSite]
- SNCA: Ser129 [REACH, SIGNOR, Sparser; PMID 32624505]
- STX1A: Ser188 [HPRD, KEA, SIGNOR, dbPTM, phosphoELM; PMID 12730201]
- TP53: Thr18 [HPRD, PhosphoSite, SIGNOR, phosphoELM; PMID 17339337]; Ser20 [HPRD, KEA, PhosphoSite, REACH, SIGNOR, Sparser, phosphoELM; PMID 10801407, 12111733, 15254178, 15489221, 17339337, 25229255, 26626260]; Ser269 [PhosphoSite]
- TPM1: Ser283 [PhosphoSite, SIGNOR; PMID 17895359]